# NOTCH1 (notch receptor 1)

Organism: Homo sapiens
Source: CollecTRI
Content: signed transcription factor to target gene interactions collected from curated and text-mined resources

Activated targets (51):
- HEYL (hes related family bHLH transcription factor with YRPW motif like): GOA, SIGNOR; PMID 11044625, 20951801
- CD44 (CD44 molecule (IN blood group)): GOA, SIGNOR; PMID 10933396, 15107403
- RELA (RELA proto-oncogene, NF-kB subunit): TFactS; PMID 11591772
- BCL2 (BCL2 apoptosis regulator): SIGNOR, TFactS; PMID 16990763, 9881968
- NRP1 (neuropilin 1): GOA; PMID 15107403
- SNAI2 (snail family transcriptional repressor 2): GOA; PMID 20951801
- IL7R (interleukin 7 receptor): SIGNOR; PMID 22577461
- HES1 (hes family bHLH transcription factor 1): GOA, Pavlidis2021, SIGNOR, TFactS; PMID 10066785, 10205173, 10520600, 10933396, 11120788, 11741889, 11866432, 12814948, 15546612, 16869730, 19165418, 20007915 and 3 more
- PPARG (peroxisome proliferator activated receptor gamma): SIGNOR; PMID 12107827
- SOX9 (SRY-box transcription factor 9): GOA; PMID 22110751
- CDH2 (cadherin 2): TFactS; PMID 16618740
- LFNG (LFNG O-fucosylpeptide 3-beta-N-acetylglucosaminyltransferase): SIGNOR; PMID 15207708, 22298955
- ACTA2 (actin alpha 2, smooth muscle): GOA; PMID 20951801
- ADAM19 (ADAM metallopeptidase domain 19): SIGNOR, TFactS; PMID 10933396
- HEY1 (hes related family bHLH transcription factor with YRPW motif 1): GOA, Pavlidis2021, SIGNOR, TFactS; PMID 10964718, 11486044, 11486045, 11971902, 12814948, 14739937, 20007915, 21956839
- HES5 (hes family bHLH transcription factor 5): Pavlidis2021, TFactS; PMID 10205173, 10520600, 11741889
- NFKB1 (nuclear factor kappa B subunit 1): SIGNOR, TFactS; PMID 11591772
- GATA2 (GATA binding protein 2): TFactS; PMID 11719365, 15689374
- TCF12 (transcription factor 12): SIGNOR; PMID 22577461
- CR2 (complement C3d receptor 2): TFactS; PMID 10644343
- CDKN1A (cyclin dependent kinase inhibitor 1A): TFactS; PMID 11306509, 14670925
- RELB (RELB proto-oncogene, NF-kB subunit): TFactS; PMID 11591772
- CASP3 (caspase 3): TFactS; PMID 15068794
- NFKB2 (nuclear factor kappa B subunit 2): SIGNOR, TFactS; PMID 11115605, 9528780
- HEY2 (hes related family bHLH transcription factor with YRPW motif 2): GOA, Pavlidis2021, TFactS; PMID 11095750, 11486044, 11486045, 11741889, 11971902, 12814948, 20007915
- IL2RA (interleukin 2 receptor subunit alpha): SIGNOR; PMID 10933396
- REL (REL proto-oncogene, NF-kB subunit): TFactS; PMID 11591772
- ERBB2 (erb-b2 receptor tyrosine kinase 2): SIGNOR; PMID 16554461
- NOTCH1 (notch receptor 1): SIGNOR; PMID 16990763
- COL1A1 (collagen type I alpha 1 chain): Pavlidis2021; PMID 25107895
- DTX1 (deltex E3 ubiquitin ligase 1): TFactS; PMID 10933396, 15356142, 9881968
- DLL1 (delta like canonical Notch ligand 1): GOA; PMID 14701881
- BMP10 (bone morphogenetic protein 10): GOA; PMID 17336907
- TCF7 (transcription factor 7): TFactS; PMID 15356142
- REN (renin): TFactS; PMID 15792957
- COL2A1 (collagen type II alpha 1 chain): GOA; PMID 22110751
- COL1A2 (collagen type I alpha 2 chain): Pavlidis2021; PMID 25107895
- DLL4 (delta like canonical Notch ligand 4): GOA; PMID 14701881
- HES7 (hes family bHLH transcription factor 7): Pavlidis2021; PMID 23326414
- PIN1 (peptidylprolyl cis/trans isomerase, NIMA-interacting 1): SIGNOR; PMID 19151708
- TCFL5 (transcription factor like 5): SIGNOR; PMID 16990763
- VEGFA (vascular endothelial growth factor A): GOA; PMID 15107403
- BCL11B (BCL11 transcription factor B): SIGNOR; PMID 22577461
- GATA3 (GATA binding protein 3): TFactS; PMID 15356142, 17658279
- TNFSF11 (TNF superfamily member 11): TFactS; PMID 12411305
- EFNB2 (ephrin B2): GOA; PMID 17336907
- HOXA5 (homeobox A5): SIGNOR; PMID 16990763
- NRARP (NOTCH regulated ankyrin repeat protein): TFactS; PMID 11783997, 15325262
- SNAI1 (snail family transcriptional repressor 1): GOA; PMID 20951801
- TNFRSF11B (TNF receptor superfamily member 11b): TFactS; PMID 12411305
- FABP7 (fatty acid binding protein 7): SIGNOR; PMID 16554461

Repressed targets (17):
- ASCL1 (achaete-scute family bHLH transcription factor 1): TFactS; PMID 11306509, 9102301, 9133387
- BGLAP (bone gamma-carboxyglutamate protein): Pavlidis2021; PMID 16869730
- BMP2 (bone morphogenetic protein 2): GOA; PMID 19695258
- CD8A (CD8 subunit alpha): TFactS; PMID 9881968
- CDH5 (cadherin 5): GOA; PMID 14701881
- CSF1 (colony stimulating factor 1): TFactS; PMID 12411305
- IGHM (immunoglobulin heavy constant mu): TFactS; PMID 10644343
- MCM2 (minichromosome maintenance complex component 2): TFactS; PMID 15976316
- MCM6 (minichromosome maintenance complex component 6): TFactS; PMID 15976316
- MYC (MYC proto-oncogene, bHLH transcription factor): SIGNOR, TFactS; PMID 10644343, 16847353
- MYH11 (myosin heavy chain 11): TFactS; PMID 15987768
- MYOD1 (myogenic differentiation 1): TFactS; PMID 10066785, 12050162
- PSEN1 (presenilin 1): TFactS; PMID 12960155
- RUNX2 (RUNX family transcription factor 2): GOA; PMID 16025100
- SMTN (smoothelin): TFactS; PMID 15987768
- SPP1 (secreted phosphoprotein 1): GOA; PMID 19695258
- TAGLN (transgelin): TFactS; PMID 15634680
